GPI (Homo sapiens): relations recorded in PANTHER
Pathway Commons derived these pairs by rule from the database's reactions. Any PMIDs belong to those reactions, and may not test the pair.

GPI catalyses a step that precedes the step catalysed by TKT [PMID 2241164, 8530082, 19064002].